BNC1 (Homo sapiens): relations recorded in Comparative Toxicogenomics Database
This database curates links between chemicals and genes. Its gene-to-gene pairs are inferred by rule, often only because both genes are linked to the same chemical, so the cited papers may not show a direct effect.

BNC1 has its expression controlled by INS [PMID 28628672]; NOG [PMID 27188386].
BNC1 has its state changed by AQP7 [PMID 11972053, 32406909]; AQP9 [PMID 11972053, 19341753, 32406909]; AS3MT [PMID 28537708, 32406909]; CTSL [PMID 23968587, 32406909]; GSTO1 [PMID 16930657, 32406909]; PNP [PMID 12928150, 19248796, 32406909]; SLCO1B1 [PMID 16479312, 32406909].
BNC1 is affected by 2-palmitoylglycerol [PMID 37199045]; 3-isobutyl-1-methyl-7H-xanthine [PMID 28628672]; 5-aza-2'-deoxycytidine [PMID 17194187]; CGP 52608 [PMID 28238834]; Delta(9)-tetrahydrocannabinol [PMID 29691375]; aflatoxin B1 [PMID 27153756]; all-trans-retinoic acid [PMID 21934132]; amphotericin B [PMID 28534445]; arsenite(3-) [PMID 23974009, 32406909]; benzo[a]pyrene [PMID 27901495]; bis(2-ethylhexyl) phthalate [PMID 28085963, 31163220]; bisphenol F [PMID 28628672, 31601247]; butan-1-ol [PMID 29432896]; cisplatin [PMID 27392435]; cobalt dichloride [PMID 19320972]; cytarabine [PMID 21198554]; dexamethasone [PMID 28628672]; dorsomorphin [PMID 27188386]; ethanol [PMID 29432896]; formaldehyde [PMID 20655997]; fulvestrant [PMID 31601247]; indometacin [PMID 28628672]; mercury dibromide [PMID 26272509, 27188386]; methylmercury chloride [PMID 23179753, 28001369]; nickel atom [PMID 25583101].
BNC1 is affected by perfluorononanoic acid [PMID 25812627]; perfluorooctanoic acid [PMID 25812627]; phenylmercury acetate [PMID 26272509, 27188386]; silicon dioxide [PMID 25895662]; trichostatin A [PMID 24935251]; triclosan [PMID 30510588]; valproic acid [PMID 23179753, 24383497, 24935251, 25979313, 26272509, 27188386 and 1 more].
BNC1 is in a complex with G3BP1; RORA.